Thiamine diphosphate biosynthesis in Lactobacillus helveticus (strain DPC 4571)

Class: Cofactor biosynthesis

Member: Probable tRNA sulfurtransferase, gene thiI (lhv_0823), UniProt A8YUL5, EC 2.8.1.4
  [ThiI sulfur-carrier protein]-S-sulfanyl-L-cysteine + a uridine in tRNA + 2 reduced [2Fe-2S]-[ferredoxin] + ATP + H(+) = [ThiI sulfur-carrier protein]-L-cysteine + a 4-thiouridine in tRNA + 2 oxidized [2Fe-2S]-[ferredoxin] + AMP + diphosphate [RHEA:24176]
  [ThiS sulfur-carrier protein]-C-terminal Gly-Gly-AMP + S-sulfanyl-L-cysteinyl-[cysteine desulfurase] + AH2 = [ThiS sulfur-carrier protein]-C-terminal-Gly-aminoethanethioate + L-cysteinyl-[cysteine desulfurase] + A + AMP + 2 H(+) [RHEA:43340]
  Location: Cytoplasm
  Evidence for the pathway: by sequence model
